4-tert-octylphenol
Leptuca pugilator, Comparative Toxicogenomics Database, MeSH C105260

4-tert-octylphenol results in decreased activity of protein:
- CTBS (PMID 10190035)
